Curated chemical-gene interactions, Comparative Toxicogenomics Database
Organism: Homo sapiens

The compound results in decreased expression of mRNA:
- CYP1B1 (PMID 17637178)

Interactions in context:
- the compound inhibits the reaction [IL1B protein results in increased secretion of CCL2 protein] (PMID 24134915)
- the compound inhibits the reaction [IL1B protein results in increased secretion of IL6 protein] (PMID 24134915)

Effects on cell and tissue processes:
- the compound inhibits the reaction [IL1B protein results in increased prostaglandin biosynthetic process], in Caco-2 Cells (PMID 24134915)

Compound: 5,7,4'-trimethylapigenin (MeSH C103112)
